Automatic matches of the figure's words to Homo sapiens gene names (unchecked): ST13, STIP1, HOPX, SIRT3, AADAC, FBXW4, ATP8A2

Caption: Schematic illustration of the pathways via which dietary supplementation improves sperm quality. As shown in the figure, NMN improves sperm quality by enhancing its antioxidant capacity and inhibiting apoptosis potentially via SIRT3 signaling pathway. Red arrows indicate elevated, blue arrows indicate lowered
Paper: Supplementing Boar Diet with Nicotinamide Mononucleotide Improves Sperm Quality Probably through the Activation of the SIRT3 Signaling Pathway. Haize Zhang, et al. Antioxidants (Basel). 2024 May;13(5). PMC11117624, F7
Pathway figure: The pathways via which dietary supplementation improves sperm quality
